MNXR118259: 24,25-dihydrolanosterol 14-demethylase

Reaction: formate + 3 an oxidized flavin + 4,4-dimethyl-8,14-cholestadien-3beta-ol + 4 H2O = 24,25-dihydrolanosterol + 3 a reduced flavin + 3 O2
Not balanced or not checked.
Compounds:
- formate (MNXM39; chebi:15740), CHO2, charge -1, SMILES [H]C(=O)[O-]
- an oxidized flavin (MNXM729100; chebi:60531), C12H8N4O2*, charge -1, SMILES [*]N1C2=CC(C)=C(C)C=C2N=C2C(=O)[N-]C(=O)N=C21
- 4,4-dimethyl-8,14-cholestadien-3beta-ol (MNXM731211; chebi:78904), C29H48O, charge 0, SMILES CC(C)CCC[C@@H](C)[C@H]1CC=C2C3=C(CC[C@@]21C)[C@@]1(C)CC[C@H](O)C(C)(C)[C@@H]1CC3
- H2O (WATER; mnx:WATER), H2O, charge 0, SMILES [H]O[H]
- 24,25-dihydrolanosterol (MNXM4307; chebi:28113), C30H52O, charge 0, SMILES CC(C)CCC[C@@H](C)[C@H]1CC[C@@]2(C)C3=C(CC[C@]12C)[C@@]1(C)CC[C@H](O)C(C)(C)[C@@H]1CC3
- a reduced flavin (MNXM728238; chebi:62787), C12H11N4O2*, charge 0, SMILES [*]N1C2=CC(C)=C(C)C=C2NC2=C1NC(=O)NC2=O
- O2 (MNXM735438; chebi:15379), O2, charge 0, SMILES O=O
EC numbers: 1.14.14.154 (sterol 14alpha-demethylase)

The same reaction in each source database:
- MetaCyc RXN-13707 (24,25-dihydrolanosterol 14-demethylase): 24,25-dihydrolanosterol + 3 dioxygen + 3 a reduced [NADPH-hemoprotein reductase] => 4,4-dimethyl-5-alpha-cholesta-8,14-dien-3-beta-ol + formate + 4 H2O + 3 an oxidized [NADPH-hemoprotein reductase] + H+
